Organism: Staphylococcus aureus (strain USA300 / TCH1516)

Sub-pathway: D-glyceraldehyde 3-phosphate and glycerone phosphate from D-glucose
Step 3 of 4: ATP-dependent 6-phosphofructokinase, gene pfkA (USA300HOU_1685), UniProt A8Z2L4, EC 2.7.1.11
  beta-D-fructose 6-phosphate + ATP = beta-D-fructose 1,6-bisphosphate + ADP + H(+) [RHEA:16109]
  Cofactors: Mg(2+)
  Regulation: Allosterically activated by ADP and other diphosphonucleosides, and allosterically inhibited by phosphoenolpyruvate.
  Location: Cytoplasm
  Evidence for the pathway: by sequence model
Step 4 of 4: Fructose-bisphosphate aldolase class 1, gene fda (USA300HOU_2599), UniProt A8Z3K5, EC 4.1.2.13
  beta-D-fructose 1,6-bisphosphate = D-glyceraldehyde 3-phosphate + dihydroxyacetone phosphate [RHEA:14729]
  Evidence for the pathway: by sequence model

Sub-pathway: D-glyceraldehyde 3-phosphate from glycerone phosphate
Step 1 of 1: Triosephosphate isomerase, gene tpiA (USA300HOU_0804), UniProt A8Z1A2, EC 5.3.1.1
  D-glyceraldehyde 3-phosphate = dihydroxyacetone phosphate [RHEA:18585]
  Location: Cytoplasm
  Function: Involved in the gluconeogenesis. Catalyzes stereospecifically the conversion of dihydroxyacetone phosphate (DHAP) to D-glyceraldehyde-3-phosphate (G3P).
  Evidence for the pathway: by sequence model

Sub-pathway: pyruvate from D-glyceraldehyde 3-phosphate
Step 2 of 5: Phosphoglycerate kinase, gene pgk (USA300HOU_0803), UniProt A8Z1A1, EC 2.7.2.3
  (2R)-3-phosphoglycerate + ATP = (2R)-3-phospho-glyceroyl phosphate + ADP [RHEA:14801]
  Location: Cytoplasm
  Evidence for the pathway: by sequence model
Step 3 of 5: 2,3-bisphosphoglycerate-dependent phosphoglycerate mutase, gene gpmA (USA300HOU_2398), UniProt A8YYG4, EC 5.4.2.11
  (2R)-2-phosphoglycerate = (2R)-3-phosphoglycerate [RHEA:15901]
  Function: Catalyzes the interconversion of 2-phosphoglycerate and 3-phosphoglycerate.
  Evidence for the pathway: by sequence model
Step 4 of 5: Enolase, gene eno (USA300HOU_0806), UniProt A8Z1A4, EC 4.2.1.11
  (2R)-2-phosphoglycerate = phosphoenolpyruvate + H2O [RHEA:10164]
  Cofactors: Mg(2+)
  Location: Cytoplasm. Secreted. Cell surface
  Function: Catalyzes the reversible conversion of 2-phosphoglycerate (2-PG) into phosphoenolpyruvate (PEP). It is essential for the degradation of carbohydrates via glycolysis.
  Evidence for the pathway: by sequence model

Pathway: glycolysis (carbohydrate degradation) in Staphylococcus aureus (strain USA300 / TCH1516).
